Reaction: H(+) + Phosphatidylglycerol (ditetradec-7-enoyl, n-C14:1) + phosphate = Phosphatidylglycerophosphate (ditetradec-7-enoyl, n-C14:1) + H2O
Mass and charge balanced.
Compounds:
- H(+) (MNXM1; mnx:PROTON), H, charge 1, SMILES [H+]
- Phosphatidylglycerol (ditetradec-7-enoyl, n-C14:1) (MNXM2029; biggM:pg141), C34H62O10P, charge -1, SMILES CCCCCCC=CCCCCCC(=O)OCC(COP(=O)([O-])OCC(O)CO)OC(=O)CCCCCC=CCCCCCC
- phosphate (MNXM9; chebi:43474), HO4P, charge -2, SMILES [H]OP(=O)([O-])[O-]
- Phosphatidylglycerophosphate (ditetradec-7-enoyl, n-C14:1) (MNXM5271; biggM:pgp141), C34H62O13P2, charge -2, SMILES CCCCCCC=CCCCCCC(=O)OCC(COP(=O)([O-])OCC(O)COP(=O)([O-])O)OC(=O)CCCCCC=CCCCCCC
- H2O (WATER; mnx:WATER), H2O, charge 0, SMILES [H]O[H]

The same reaction in each source database:
- BiGG: Phosphatidylglycerol (ditetradec-7-enoyl, n-C14:1) + Phosphate = H2O H2O + Phosphatidylglycerophosphate (ditetradec-7-enoyl, n-C14:1)

Names: Phosphatidylglycerol phosphate phosphatase (n-C14:1); Phosphatidylglycerol phosphate phosphatase (periplasm, n-C14:1)

Source identifiers: BiGG PGPP141, BiGG PGPP141pp
MetaNetX MNXR102562
